Organism: Salmonella schwarzengrund (strain CVM19633)

Sub-pathway: 4-amino-4-deoxy-alpha-L-arabinose undecaprenyl phosphate from UDP-4-deoxy-4-formamido-beta-L-arabinose and undecaprenyl phosphate
Step 1 of 2: Undecaprenyl-phosphate 4-deoxy-4-formamido-L-arabinose transferase, gene arnC (SeSA_A2526), UniProt B4TPI1, EC 2.4.2.53
  UDP-4-deoxy-4-formamido-beta-L-arabinose + di-trans,octa-cis-undecaprenyl phosphate = 4-deoxy-4-formamido-alpha-L-arabinopyranosyl di-trans,octa-cis-undecaprenyl phosphate + UDP [RHEA:27722]
  Location: Cell inner membrane; Multi-pass membrane protein
  Evidence for the pathway: by sequence model
Step 2 of 2: Probable 4-deoxy-4-formamido-L-arabinose-phosphoundecaprenol deformylase ArnD, gene arnD (SeSA_A2528), UniProt B4TPI3, EC 3.5.1.n3
  4-deoxy-4-formamido-alpha-L-arabinopyranosyl di-trans,octa-cis-undecaprenyl phosphate + H2O = 4-amino-4-deoxy-alpha-L-arabinopyranosyl di-trans,octa-cis-undecaprenyl phosphate + formate [RHEA:27734]
  Evidence for the pathway: by sequence model

Pathway: 4-amino-4-deoxy-alpha-L-arabinose undecaprenyl phosphate biosynthesis (glycolipid biosynthesis) in Salmonella schwarzengrund (strain CVM19633).
